Organism: Mammalia
Source: CORUM 5.0

Subunits:
ADCYAP1
GNAS
GNG2
Gnb1
VIPR1

Complex: Gs-PACAP27-VIPR1 complex